One subsystem of iECSF_1327, a genome-scale metabolic model of Escherichia coli SE15: 10 reactions and 13 genes.

1. Alanine racemase, EC 5.1.1.1
   L-Alanine <=> D-Alanine  (cytosol)
   Genes: ECSF_1135 or ECSF_3912

2. D-Amino acid dehydrogenase, EC 1.4.99.1
   D-Alanine + Flavin adenine dinucleotide oxidized + H2O => Flavin adenine dinucleotide reduced + Ammonium + Pyruvate  (cytosol)
   Genes: ECSF_1134

3. L-alanine transaminase, EC 2.6.1.2
   2-Oxoglutarate + L-Alanine <=> L-Glutamate + Pyruvate  (cytosol)
   Genes: ECSF_2167 or ECSF_2249

4. Aspartate transaminase, EC 2.6.1.1
   2-Oxoglutarate + L-Aspartate <=> L-Glutamate + Oxaloacetate  (cytosol)
   Genes: ECSF_0849

5. L-asparaginase, EC 3.5.1.38, 3.5.5.4, 3.5.1.1
   L-Asparagine + H2O => L-Aspartate + Ammonium  (periplasm)
   Genes: ECSF_2759

6. Valine-pyruvate aminotransferase, EC 2.6.1.66
   3-Methyl-2-oxobutanoate + L-Alanine => Pyruvate + L-Valine  (cytosol)
   Genes: ECSF_3407

7. L-aspartase, EC 4.3.1.1
   L-Aspartate => Fumarate + Ammonium  (cytosol)
   Genes: ECSF_4027

8. L-asparaginase, EC 3.5.1.38, 3.5.5.4, 3.5.1.1
   L-Asparagine + H2O => L-Aspartate + Ammonium  (cytosol)
   Genes: ECSF_1628 or ECSF_0752

9. Asparagine synthase (glutamine-hydrolysing), EC 6.3.5.4
   L-Aspartate + ATP + L-Glutamine + H2O => AMP + L-Asparagine + L-Glutamate + H+ + Diphosphate  (cytosol)
   Genes: ECSF_0602

10. Asparagine synthetase, EC 6.3.1.1, 6.3.5.4
   L-Aspartate + ATP + Ammonium => AMP + L-Asparagine + H+ + Diphosphate  (cytosol)
   Genes: ECSF_3592

Subsystem: Alanine and Aspartate Metabolism